superpathway of adenosylcobalamin salvage from cobinamide I

Source: MetaCyc pathway diagram

Processes:
1. ATP + adenosylcobinamide => ADP + adenosyl-cobinamide phosphate + H+
   catalysed by: CobU; CobP
2. adenosyl-cobinamide phosphate + GTP + H+ => diphosphate + adenosylcobinamide-GDP
   catalysed by: CobU; CobP; CobY
3. 5,6-dimethylbenzimidazole + NaMN => α-ribazole 5'-phosphate + nicotinate + H+
   catalysed by: CobT; nicotinate D-ribonucleotide:phenol phospho-D-ribosyltransferase (ArsA, ArsB); CobU
4. α-ribazole 5'-phosphate + adenosylcobinamide-GDP => H+ + adenosylcobalamin 5'-phosphate + GMP
   catalysed by: CobS [plasma membrane]; CobV
5. H2O + adenosylcobalamin 5'-phosphate => adenosylcobalamin + phosphate
   catalysed by: CobC; CbiS; CobZ
6. 2 [corrinoid adenosyltranferase]-cob(II)inamide + a [reduced flavoprotein] => 2 H+ + 2 [corrinoid adenosyltranferase]-cob(I)inamide + an [oxidized flavoprotein]
7. 2 [corrinoid adenosyltranferase]-cob(I)inamide + 2 ATP => 2 adenosylcobinamide + 2 triphosphate + 2 a [corrinoid adenosyltransferase]
8. a [corrinoid adenosyltransferase] + cob(II)inamide => [corrinoid adenosyltranferase]-cob(II)inamide

Identifier: COBALSYN-PWY
